Curated chemical-gene interactions, Comparative Toxicogenomics Database
Organism: Squalius cephalus

The compound results in increased activity of protein:
- CYP1A (PMID 15935488)

Compound: Polycyclic Aromatic Hydrocarbons (MeSH D011084)
